Pathway figure: Cell Cycle Regulation and DNA Damage Response Networks in Diffuse- and Intestinal-Type Gastric Cancer
Paper: Cell Cycle Regulation and DNA Damage Response Networks in Diffuse- and Intestinal-Type Gastric Cancer. Shihori Tanabe, et al. Cancers (Basel). 2021 Nov;13(22):5786. PMC8616335, F3

Caption: The G1/S cell cycle checkpoint regulation pathway was activated in diffuse-type GC. (a) Gene expression and pathway activity predictions in diffuse-type GC are shown. (b) Gene expression and pathway activity predictions in intestinal-type GC are shown. The genes whose expression was altered in diffuse- and intestinal-type GC are shown in pink (upregulated) or green (downregulated). Predicted activation and inhibition are shown in orange and blue, respectively.
